# Ly-6/neurotoxin-like protein 1
KEGG ortholog K25369
Symbol: LYNX1

Pathways:
* Neuroactive ligand-receptor interaction (map04080)

Genes in model organisms:
* Homo sapiens (human): LYNX1
* Mus musculus (house mouse): Lynx1
* Rattus norvegicus (rat): Lynx1

Cross-references:
* GO: 0030548
* TC: 8.A.31.1.1

References:
* Miwa JM et al. lynx1, an endogenous toxin-like modulator of nicotinic acetylcholine receptors in the mammalian CNS. Neuron 23:105-14 (1999) doi:10.1016/s0896-6273(00)80757-6
* Lyukmanova EN et al. NMR structure and action on nicotinic acetylcholine receptors of water-soluble domain of human LYNX1. J Biol Chem 286:10618-27 (2011) doi:10.1074/jbc.M110.189100
